2,5-dihydroxybenzaldehyde
Homo sapiens, Comparative Toxicogenomics Database, MeSH C112784

Interactions in context:
- ALDH2 protein results in increased metabolism of 2,5-dihydroxybenzaldehyde (PMID 11744614)
